MNXR183694: reaction in the MetaNetX namespace

Reaction: (6Z,9Z,12Z)-octadecatrienoyl-containing glycerolipid (MNXM11636) + 2 FERROCYTOCHROME-B5 (MNXM726613) + O2 (MNXM735438) = (6Z,9Z,12Z,15Z)-octadecatetraenoyl-containing glycerolipid (MNXM146019) + 2 FERRICYTOCHROME-B5 (MNXM726595) + 2 H2O (WATER)
Not balanced or not checked.
Compounds:
- (6Z,9Z,12Z)-octadecatrienoyl-containing glycerolipid (MNXM11636; chebi:90081), C18H29O*, charge 0, SMILES [*]C(=O)CCCC/C=C\C/C=C\C/C=C\CCCCC
- FERROCYTOCHROME-B5 (MNXM726613; seedM:cpd27031), C34H30FeN4O4*, charge -2, SMILES [*][Fe-2]123N4C5=CC6=C(C=C)C(C)=C(C=C7C(C)=C(CCC(=O)[O-])C(=[N+]71)[CH+]C1=C(CCC(=O)[O-])C(C)=C(C=C4C(C=C)=C5C)N12)N63
- O2 (MNXM735438; chebi:15379), O2, charge 0, SMILES O=O
- (6Z,9Z,12Z,15Z)-octadecatetraenoyl-containing glycerolipid (MNXM146019; chebi:90079), C18H27O*, charge 0, SMILES [*]C(=O)CCCC/C=C\C/C=C\C/C=C\C/C=C\CC
- FERRICYTOCHROME-B5 (MNXM726595; seedM:cpd27029), C34H30FeN4O4*, charge -1, SMILES [*][Fe-]123N4C5=CC6=C(C=C)C(C)=C(C=C7C(C)=C(CCC(=O)[O-])C(=[N+]71)[CH+]C1=C(CCC(=O)[O-])C(C)=C(C=C4C(C=C)=C5C)N12)N63
- H2O (WATER; mnx:WATER), H2O, charge 0, SMILES [H]O[H]

The same reaction in each source database:
- ModelSEED rxn40830: O2 + 2 H+ + 2 FERROCYTOCHROME-B5 + Gamma-linolenoyl-groups = 2 H2O + 2 FERRICYTOCHROME-B5 + CPD-17278
